Transport [vm, gm] in Saccharomyces cerevisiae S288C
Subsystem of yeast-GEM, a genome-scale metabolic model of Saccharomyces cerevisiae S288C, version 9.1.1. It holds 8 reactions.

- 1-phosphatidyl-1D-myo-inositol 3-phosphate (1-16:0, 2-16:1) [vacuolar membrane] ⇌ 1-phosphatidyl-1D-myo-inositol 3-phosphate (1-16:0, 2-16:1) [Golgi membrane]. 1-phosphatidyl-1D-myo-inositol 3-phosphate (1-16:0, 2-16:1) transport, vacuolar membrane-Golgi membrane, no gene assigned.
- 1-phosphatidyl-1D-myo-inositol 3-phosphate (1-16:1, 2-16:1) [vacuolar membrane] ⇌ 1-phosphatidyl-1D-myo-inositol 3-phosphate (1-16:1, 2-16:1) [Golgi membrane]. 1-phosphatidyl-1D-myo-inositol 3-phosphate (1-16:1, 2-16:1) transport, vacuolar membrane-Golgi membrane, no gene assigned.
- 1-phosphatidyl-1D-myo-inositol 3-phosphate (1-18:0, 2-16:1) [vacuolar membrane] ⇌ 1-phosphatidyl-1D-myo-inositol 3-phosphate (1-18:0, 2-16:1) [Golgi membrane]. 1-phosphatidyl-1D-myo-inositol 3-phosphate (1-18:0, 2-16:1) transport, vacuolar membrane-Golgi membrane, no gene assigned.
- 1-phosphatidyl-1D-myo-inositol 3-phosphate (1-18:1, 2-16:1) [vacuolar membrane] ⇌ 1-phosphatidyl-1D-myo-inositol 3-phosphate (1-18:1, 2-16:1) [Golgi membrane]. 1-phosphatidyl-1D-myo-inositol 3-phosphate (1-18:1, 2-16:1) transport, vacuolar membrane-Golgi membrane, no gene assigned.
- 1-phosphatidyl-1D-myo-inositol 3-phosphate (1-16:0, 2-18:1) [vacuolar membrane] ⇌ 1-phosphatidyl-1D-myo-inositol 3-phosphate (1-16:0, 2-18:1) [Golgi membrane]. 1-phosphatidyl-1D-myo-inositol 3-phosphate (1-16:0, 2-18:1) transport, vacuolar membrane-Golgi membrane, no gene assigned.
- 1-phosphatidyl-1D-myo-inositol 3-phosphate (1-16:1, 2-18:1) [vacuolar membrane] ⇌ 1-phosphatidyl-1D-myo-inositol 3-phosphate (1-16:1, 2-18:1) [Golgi membrane]. 1-phosphatidyl-1D-myo-inositol 3-phosphate (1-16:1, 2-18:1) transport, vacuolar membrane-Golgi membrane, no gene assigned.
- 1-phosphatidyl-1D-myo-inositol 3-phosphate (1-18:0, 2-18:1) [vacuolar membrane] ⇌ 1-phosphatidyl-1D-myo-inositol 3-phosphate (1-18:0, 2-18:1) [Golgi membrane]. 1-phosphatidyl-1D-myo-inositol 3-phosphate (1-18:0, 2-18:1) transport, vacuolar membrane-Golgi membrane, no gene assigned.
- 1-phosphatidyl-1D-myo-inositol 3-phosphate (1-18:1, 2-18:1) [vacuolar membrane] ⇌ 1-phosphatidyl-1D-myo-inositol 3-phosphate (1-18:1, 2-18:1) [Golgi membrane]. 1-phosphatidyl-1D-myo-inositol 3-phosphate (1-18:1, 2-18:1) transport, vacuolar membrane-Golgi membrane, no gene assigned.